Organism: Homo sapiens
Source: PhosphoSitePlus regulatory sites

Modified sites with a known effect (1):
- K399 monomethylation: DACSTAQkAVGYICK | function: molecular association, regulation | protein binding: L3MBTL iso4 (induced) | PMID 23583077

Protein: CMAS (cytidine monophosphate N-acetylneuraminic acid synthetase)
Protein type: Carbohydrate Metabolism - amino sugar and nucleotide sugar; EC 2.7.7.43; Transferase
UniProt: Q8NFW8
